EIF5A hypusination: steps and enzymes across species

Class: Protein modification. Curated in 79 organisms.

Members:
- Deoxyhypusine hydroxylase (EC 1.14.99.29), 38 proteins: [eIF5A protein]-deoxyhypusine + AH2 + O2 = [eIF5A protein]-hypusine + A + H2O
- Probable deoxyhypusine synthase (EC 2.5.1.46), 33 proteins: [eIF5A protein]-L-lysine + spermidine = [eIF5A protein]-deoxyhypusine + propane-1,3-diamine
- Deoxyhypusine synthase (EC 2.5.1.46), 22 proteins: [eIF5A protein]-L-lysine + spermidine = [eIF5A protein]-deoxyhypusine + propane-1,3-diamine
- Probable deoxyhypusine synthase 1 (EC 2.5.1.46), 3 proteins: [eIF5A protein]-L-lysine + spermidine = [eIF5A protein]-deoxyhypusine + propane-1,3-diamine
- Probable deoxyhypusine synthase 2 (EC 2.5.1.46), 3 proteins: [eIF5A protein]-L-lysine + spermidine = [eIF5A protein]-deoxyhypusine + propane-1,3-diamine
- Deoxyhypusine synthase regulatory subunit, 1 protein
- Deoxyhypusine hydroxylase-A (EC 1.14.99.29), 1 protein: [eIF5A protein]-deoxyhypusine + AH2 + O2 = [eIF5A protein]-hypusine + A + H2O
- Deoxyhypusine hydroxylase-B (EC 1.14.99.29), 1 protein: [eIF5A protein]-deoxyhypusine + AH2 + O2 = [eIF5A protein]-hypusine + A + H2O
